CGGBP1 (CGG triplet repeat binding protein 1)
Signalling relations curated in SPIKE. Organism: Homo sapiens.

- Upstream: ATM regulates (effect not stated) CGGBP1 by phosphorylation [Matsuoka 2007, PMID 17525332]
- Interacts with: SUV39H2 (Y2H) [PMID 16169070]